Protein: NUP62 (nucleoporin 62)
Species: Homo sapiens
Database: PhosphoSitePlus regulatory sites
Protein type: Adaptor/scaffold; Nucleoporin
UniProt: P37198

Modified sites with a known effect (4):
- T269 phosphorylation: GAASGTStTTSTAAT | function: protein degradation; phosphorylation | process: signaling pathway regulation | note: induces phosphorylation of IRS1, regulates p38?/p62/mTORC1 pathway | PMID 30401435
- S272 phosphorylation: SGTSTTTsTAATATA | function: protein degradation; phosphorylation | process: signaling pathway regulation | note: induces phosphorylation of IRS1, regulates p38?/p62/mTORC1 pathway | PMID 30401435
- Y422 phosphorylation: KEQSGTIyLQHADEE | domain Nsp1_C | function: intracellular localization | PMID 25349423
- K432 acetylation: HADEEREkTYKLAEN | function: intracellular localization | process: cell cycle regulation; cytoskeletal reorganization | note: Acetylation-elicited remodeling of nucleoporin complex regulates Nup62 on the mitotic spindle and proper spindle orientation and segregation, and the cortical localization of LGN?NuMA | PMID 36190325
